MNXR201365: reaction in the MetaNetX namespace

Reaction: anthraniloyl-CoA + H(+) + AMP = 2-aminobenzoyl-AMP + CoA
Mass and charge balanced.
Compounds:
- anthraniloyl-CoA (MNXM1182; chebi:57331), C28H37N8O17P3S, charge -4, SMILES CC(C)(COP(=O)([O-])OP(=O)([O-])OC[C@H]1O[C@@H](N2C=NC3=C2N=CN=C3N)[C@H](O)[C@@H]1OP(=O)([O-])[O-])[C@@H](O)C(=O)NCCC(=O)NCCSC(=O)C1=CC=CC=C1N
- H(+) (MNXM1; mnx:PROTON), H, charge 1, SMILES [H+]
- AMP (MNXM728294; chebi:456215), C10H12N5O7P, charge -2, SMILES NC1=NC=NC2=C1N=CN2[C@@H]1O[C@H](COP(=O)([O-])[O-])[C@@H](O)[C@H]1O
- 2-aminobenzoyl-AMP (MNXM1375937; chebi:188464), C17H18N6O8P, charge -1, SMILES NC1=NC=NC2=C1N=CN2[C@@H]1O[C@H](COP(=O)([O-])OC(=O)C2=C(N)C=CC=C2)[C@@H](O)[C@H]1O
- CoA (MNXM727276; chebi:57287), C21H32N7O16P3S, charge -4, SMILES CC(C)(COP(=O)([O-])OP(=O)([O-])OC[C@H]1O[C@@H](N2C=NC3=C2N=CN=C3N)[C@H](O)[C@@H]1OP(=O)([O-])[O-])[C@@H](O)C(=O)NCCC(=O)NCCS

The same reaction in each source database:
- Rhea 70011: 2-aminobenzoyl-AMP + CoA = anthraniloyl-CoA + AMP + H(+)
